Ortholog: E3 ubiquitin-protein ligase SH3RF
KEGG ortholog K12171
Symbol: SH3RF, POSH
EC: 2.3.2.27

Functional classification
* KEGG Orthology (KO) > Brite Hierarchies > Protein families: metabolism > Protein phosphatases and associated proteins
* KEGG Orthology (KO) > Brite Hierarchies > Protein families: genetic information processing > Ubiquitin system
* Enzymes > 2. Transferases > 2.3  Acyltransferases > 2.3.2  Aminoacyltransferases > 2.3.2.27  RING-type E3 ubiquitin transferase
* Protein phosphatases and associated proteins > Protein serine/threonine phosphatases > Phosphoprotein phosphatases (PPPs) > Protein phosphatase-1 > PP1-interacting proteins (PIPs)
* Ubiquitin system > Ubiquitin ligases (E3) > Single Ring-finger type E3 > Other single Ring-finger type E3

Genes in model organisms
* Homo sapiens (human): SH3RF2, SH3RF3, SH3RF1
* Mus musculus (house mouse): Sh3rf3, Sh3rf2, Sh3rf1
* Drosophila melanogaster (fruit fly): POSH
* Rattus norvegicus (rat): Sh3rf3, Sh3rf1, Sh3rf2
* Danio rerio (zebrafish): sh3rf1

References
* Christian PA et al. Possible role of death receptor-mediated apoptosis by the E3 ubiquitin ligases Siah2 and POSH. Mol Cancer 10:57 (2011) doi:10.1186/1476-4598-10-57
* Alroy I et al. The trans-Golgi network-associated human ubiquitin-protein ligase POSH is essential for HIV type 1 production. Proc Natl Acad Sci U S A 102:1478-83 (2005) doi:10.1073/pnas.0408717102
